atrazine degradation I (aerobic) (MetaCyc pathway; reactions matched in BKMS-react)

- atrazine chlorohydrolase (EC 3.8.1.8): atrazine + H2O = hydroxyatrazine + chloride
   note: AtzA; natural substrates
   ids: KEGG R05558; MetaCyc 3.8.1.8-RXN; BRENDA BR26144
- hydroxydechloroatrazine ethylaminohydrolase (EC 3.5.4.43): hydroxyatrazine + H2O = N-isopropylammelide + ethylamine
   note: AtzB; natural substrates
   ids: KEGG R05559; MetaCyc R122-RXN; SABIO-RK 5162; BRENDA BR19265
- N-isopropylammelide isopropylaminohydrolase (EC 3.5.4.42): N-isopropylammelide + H2O = cyanuric acid + isopropylamine
   note: AtzC; natural substrates
   ids: KEGG R05560; MetaCyc R123-RXN; BRENDA BR19266
Gene names in square brackets are Swiss-Prot proteins with that EC number.